Equation: malonate + acetyl-CoA = acetate + malonyl-CoA
Left side:
- malonate [malonate(2−)]: CHEBI:15792; formula C3H2O4, charge -2; SMILES O=C([O-])CC(=O)[O-]
- acetyl-CoA [acetyl-CoA(4−)]: CHEBI:57288; formula C23H34N7O17P3S, charge -4; SMILES CC(=O)SCCNC(=O)CCNC(=O)[C@H](O)C(C)(C)COP(=O)([O-])OP(=O)([O-])OC[C@H]1O[C@@H](n2cnc3c(N)ncnc32)[C@H](O)[C@@H]1OP(=O)([O-])[O-]
Right side:
- acetate: CHEBI:30089; formula C2H3O2, charge -1; SMILES CC(=O)[O-]
- malonyl-CoA [malonyl-CoA(5−)]: CHEBI:57384; formula C24H33N7O19P3S, charge -5; SMILES CC(C)(COP(=O)([O-])OP(=O)([O-])OC[C@H]1O[C@@H](n2cnc3c(N)ncnc32)[C@H](O)[C@@H]1OP(=O)([O-])[O-])[C@@H](O)C(=O)NCCC(=O)NCCSC(=O)CC(=O)[O-]
Reaction SMILES (left to right): O=C([O-])CC(=O)[O-].CC(=O)SCCNC(=O)CCNC(=O)[C@H](O)C(C)(C)COP(=O)([O-])OP(=O)([O-])OC[C@H]1O[C@@H](N2C=NC3=C2N=CN=C3N)[C@H](O)[C@@H]1OP(=O)([O-])[O-]>>CC(=O)[O-].CC(C)(COP(=O)([O-])OP(=O)([O-])OC[C@H]1O[C@@H](N2C=NC3=C2N=CN=C3N)[C@H](O)[C@@H]1OP(=O)([O-])[O-])[C@@H](O)C(=O)NCCC(=O)NCCSC(=O)CC(=O)[O-]
Status: approved, chemically balanced.

Literature: PMID:14392148

Enzyme classification: EC 2.8.3.3, malonate CoA-transferase
Gene Ontology function: GO:0050078 malonate CoA-transferase activity
Cross-references: MetaCyc MALONATE-COA-TRANSFERASE-RXN; KEGG R00743
Comment: Published in: Takamura, Y. and Kitayama, Y. Purification and some properties of malonate decarboxylase from Pseudomonas ovalis: an oligomeric enzyme with bifunctional properties. Biochem. Int. 3 (1981) 483–491.
Rhea entry RHEA:18817.
